Curated chemical-gene interactions, Comparative Toxicogenomics Database
Organism: organism not stated

The compound results in increased expression of:
- FOS (PMID 1371151)

Interactions in context:
- Nifedipine inhibits the reaction [the compound results in increased expression of FOS] (PMID 1382176)

Effects on cell and tissue processes:
- the compound results in increased cell death (PMID 26599974)

Compound: Hexachlorocyclohexane (MeSH D001556)
